Causal activity model. Organism: Danio rerio.

1. protein binding, enabled by ybx1 [PMID 30135188]
   input: dcp1a [PMID 30135188]

2. activity of ybx1 [PMID 30135188]
   is causally upstream of or within step 3 (negative regulation of translation) [PMID 30135188]

3. negative regulation of translation
   is causally upstream of chordate embryonic development [PMID 30135188]

4. activity of ybx1 [PMID 30135188]
   is causally upstream of or within step 5 (negative regulation of translation) [PMID 30135188]

5. negative regulation of translation
   is causally upstream of oocyte maturation [PMID 30135188]

6. activity of ybx1 [PMID 30135188]
   is causally upstream of or within step 7 (negative regulation of translation) [PMID 30135188]

7. negative regulation of translation
   is causally upstream of egg activation [PMID 30135188]
Other statements:
- ybx1 (located in P-body) [PMID 30135188]

Gene products: dcp1a, ybx1

Model: ZDB-PUB-180824-2 maternal ybx1 in oocyte maturation and early embryogenesis